Pathway figure: Rho GTPase Effectors and NAD Metabolism in Cancer Immune Suppression
Paper: Rho GTPase Effectors and NAD Metabolism in Cancer Immune Suppression. Mahmoud Chaker, et al. Expert Opin Ther Targets. 2018 Jan;22(1):9-17. PMC6056002, F2
Candidate Homo sapiens genes, from OCR of the figure and alias matching: RHO, RAC1, PAK4, NAMPT, CTNNB1, CD38, IL10

Caption: PAK4 signaling is active during cancer, in response to oncogenes such as Ras and mediated by Rho GTPases including Rac. Hypoxia/Warburg effect promotes the salvage biosynthesis pathway. This in turn activates immune surveillance molecules, thereby suppressing ICI activity
